Pathway: L-rhamnose degradation
Organism: Salmonella dublin (strain CT_02021853)

Class: Carbohydrate degradation

Sub-pathway: glycerone phosphate from L-rhamnose
Step 1 of 3: L-rhamnose isomerase, gene rhaA (SeD_A4441), UniProt B5FPP3, EC 5.3.1.14
  L-rhamnopyranose = L-rhamnulose [RHEA:23160]
  Cofactors: Mn(2+)
  Location: Cytoplasm
  Evidence for the pathway: by sequence model
Step 2 of 3: Rhamnulokinase, gene rhaB (SeD_A4442), UniProt B5FPP4, EC 2.7.1.5
  L-rhamnulose + ATP = L-rhamnulose 1-phosphate + ADP + H(+) [RHEA:20117]
  Cofactors: Mg(2+)
  Evidence for the pathway: by sequence model
Step 3 of 3: Rhamnulose-1-phosphate aldolase, gene rhaD (SeD_A4440), UniProt B5FP38, EC 4.1.2.19
  L-rhamnulose 1-phosphate = (S)-lactaldehyde + dihydroxyacetone phosphate [RHEA:19689]
  Cofactors: Zn(2+)
  Location: Cytoplasm
  Function: Catalyzes the reversible cleavage of L-rhamnulose-1-phosphate to dihydroxyacetone phosphate (DHAP) and L-lactaldehyde.
  Evidence for the pathway: by sequence model
